Reaction: diphosphate + 2-succinylbenzoyl-CoA + AMP = 2-succinylbenzoate + ATP + CoA
Mass and charge balanced.
Compounds:
- diphosphate (MNXM11; chebi:33019), HO7P2, charge -3, SMILES [H]OP(=O)([O-])OP(=O)([O-])[O-]
- 2-succinylbenzoyl-CoA (MNXM726805; chebi:57364), C32H39N7O20P3S, charge -5, SMILES CC(C)(COP(=O)([O-])OP(=O)([O-])OC[C@H]1O[C@@H](N2C=NC3=C2N=CN=C3N)[C@H](O)[C@@H]1OP(=O)([O-])[O-])[C@@H](O)C(=O)NCCC(=O)NCCSC(=O)CCC(=O)C1=CC=CC=C1C(=O)[O-]
- AMP (MNXM728294; chebi:456215), C10H12N5O7P, charge -2, SMILES NC1=NC=NC2=C1N=CN2[C@@H]1O[C@H](COP(=O)([O-])[O-])[C@@H](O)[C@H]1O
- 2-succinylbenzoate (MNXM1212; chebi:18325), C11H8O5, charge -2, SMILES O=C([O-])CCC(=O)C1=C(C(=O)[O-])C=CC=C1
- ATP (MNXM3; chebi:30616), C10H12N5O13P3, charge -4, SMILES NC1=NC=NC2=C1N=CN2[C@@H]1O[C@H](COP(=O)([O-])OP(=O)([O-])OP(=O)([O-])[O-])[C@@H](O)[C@H]1O
- CoA (MNXM727276; chebi:57287), C21H32N7O16P3S, charge -4, SMILES CC(C)(COP(=O)([O-])OP(=O)([O-])OC[C@H]1O[C@@H](N2C=NC3=C2N=CN=C3N)[C@H](O)[C@@H]1OP(=O)([O-])[O-])[C@@H](O)C(=O)NCCC(=O)NCCS

The same reaction in each source database:
- BiGG: AMP C10H12N5O7P + Diphosphate + O-Succinylbenzoyl-CoA = ATP C10H12N5O13P3 + Coenzyme A + O-Succinylbenzoate
- BiGG: AMP C10H12N5O7P + Diphosphate + O-Succinylbenzoyl-CoA = ATP C10H12N5O13P3 + Coenzyme A + H+ + O-Succinylbenzoate
- KEGG: ATP + 2-Succinylbenzoate + CoA <=> AMP + Diphosphate + 2-Succinylbenzoyl-CoA
- MetaCyc: 2-succinylbenzoate + coenzyme A + ATP => 4-(2'-carboxyphenyl)-4-oxobutyryl-CoA + AMP + diphosphate
- Rhea: 2-succinylbenzoate + ATP + CoA = 2-succinylbenzoyl-CoA + AMP + diphosphate
- ModelSEED: ATP + CoA + Succinylbenzoate = PPi + AMP + H+ + Succinylbenzoyl-CoA
- VMH: ATP + Coenzyme A + o-Succinylbenzoate => Diphosphate + AMP + O-Succinylbenzoyl-CoA

Names: O-succinylbenzoate-CoA ligase; O-succinylbenzoate:CoA ligase (AMP-forming); O-Succinylbenzoate:CoA ligase (AMP-forming); 2-succinylbenzoate:CoA ligase (AMP-forming); O-succinylbenzoic acid--CoA ligase; R04030; o-succinylbenzoate-CoA ligase; o-succinylbenzoate-CoAligase; o-succinylbenzoate:CoA ligase (AMP-forming); o-succinylbenzoyl-coenzyme A synthetase; o-succinylbenzoate--CoA ligase
EC numbers: 6.2.1.26 (o-succinylbenzoate--CoA ligase)
Source identifiers: BiGG SUCBZL, BiGG SUCBZL_1, BiGG SUCBZL_x, KEGG R04030, MetaCyc O-SUCCINYLBENZOATE-COA-LIG-RXN, Rhea 17009, ModelSEED rxn02831, VMH SUCBZL
MetaNetX MNXR146487
